Target: B7-H3 (CD276)
Class: protein
Family: CD molecules; Other immune checkpoint proteins
Genes: human CD276; mouse Cd276; rat Cd276

Ligands:
enoblituzumab (antibody, binding, selective; pKd 7.7; monkey; PMID 22615450)
enoblituzumab (antibody, binding, selective; pKd 7.6; human; PMID 22615450)
ifinatamab deruxtecan (antibody, binding; human)
obrindatamab (antibody, binding; human)
risvutatug rezetecan (antibody, binding; pKd 5.8; mouse)
risvutatug rezetecan (antibody, binding; pKd 8.1; human)
risvutatug rezetecan (antibody, binding, selective; pKd 6.1; human)